Regulon: Glycine regulon
Organism: Shewanella baltica OS155
Source: RegPrecise 3
Regulator type: RNA regulatory element
Size: 1 genes in 1 operons
Method: comparative genomics reconstruction; positions are relative to the first gene's start codon
Biological process: Glycine metabolism
Effector: Glycine
Regulator family: RF00504
Regulog: Glycine - Shewanellaceae

Regulated operons:
- glyP. Element: GATGAAGGTAGCAGG... at -523 (score 36.5); GCCTCTGGAGAGACT... at -374 (score 50). Genes: glyP (Sbal_3506): Sodium/glycine symporter GlyP.
